Plant Extracts (part 1 of 6)
Rattus norvegicus, Comparative Toxicogenomics Database, MeSH D010936

Plant Extracts results in increased expression of mRNA:
- Ampd2, Bet1l, Gnai3, Gpx3, Hpcal1, Hspb8, Rab11b, Sncb, Vamp1 (PMID 20924750)
- Bhmt, Btg2, Cd68, Gsr, L2hgdh, S100a8, Slc17a3 (PMID 28533734)
- Akr1a1, Akr1c1, Gsta1, Nr1i2, Nr1i3 (PMID 31059744)
- Bax, Cyp1a1, Cyp2e1, Rela, Tp53 (PMID 20521779)
- Cat, Gclc, Hmox1, Nfe2l2, Sod1 (PMID 20399244)
- Bad, Faslg, Gadd45a (PMID 26332274)
- Cpt1a, Ucp1 (PMID 23684756)
- Cpt1b, Ppara (PMID 15975614)
- Cyp2b1, Cyp3a23-3a1 (PMID 16258077)
- Gpx1, Sod2 (PMID 31823260)
- Casp3 (PMID 30777931)
- Cyp11a1 (PMID 34181816)
- Cyp17a1 (PMID 29777495)
- Cyp1a2 (PMID 19041297)
- Nos3 (PMID 18164568)
- Ucp2 (PMID 23306787)

Plant Extracts results in decreased expression of mRNA:
- Abcb1a, Aldoa, Cdc14b, Hpn, Icam1, Krt18, Maob (PMID 28533734)
- Ahr, Akr1c14, Cbr1, Comt, Nqo1 (PMID 31059744)
- Acaca, Cebpa, Fasn (PMID 23684756)
- Fabp4, Pparg, Srebf1 (PMID 23306787)
- Akt1, Pten (PMID 29777495)
- Apbb1ip, Mapk8 (PMID 20924750)
- Apex2, Cdkn1a (PMID 26332274)
- Cyp11a1, Star (PMID 16254570)
- Cyp2b1, Cyp2e1 (PMID 15242186)
- Tgfb1, Tgfb3 (PMID 15268973)
- Bcl2 (PMID 20521779)
- Ccl2 (PMID 19627010)
- Gstp1 (PMID 19650632)
- Il6 (PMID 25640527)
- Maoa (PMID 30551423)
- Pcna (PMID 29923357)
- Slc6a3 (PMID 23999947)

Plant Extracts results in increased expression of protein:
- Cyp2b3, Dusp1, Jun, Noct, Rbp2, S100a8, S100a9, Tcea3, Wfdc21 (PMID 29969672)
- Cyp1a1, Cyp1a2, Cyp2e1, Tnf (PMID 20521779)
- Gclc, Sod1 (PMID 30654098)
- Ifng, Il2 (PMID 16180095)
- Igf1, Igf1r (PMID 29708300)
- Nfe2l2, Nqo1 (PMID 22008531)
- Bcl2 (PMID 33475235)
- Cat (PMID 25640527)
- Chat (PMID 19463889)
- Gsr (PMID 30578656)
- Hmox1 (PMID 20399244)
- Ppara (PMID 15975614)
- Sirt1 (PMID 20673376)
- Srebf1 (PMID 23603006)
- Xiap (PMID 16041641)

Plant Extracts results in decreased expression of protein:
- Aldh1a3, Ccnd1, Ces1e, Hamp, Id1, Id3, Igfbp3, Mmd2, Ogn, Tsku (PMID 29969672)
- Bak1, Bax (PMID 29708300)
- Ccl2, Il1b (PMID 15976189)
- Cyp11a1, Star (PMID 16254570)
- Cyp2c11 (PMID 19041297)
- Mfge8 (PMID 21505870)
- Tnf (PMID 25616030)
- Xdh (PMID 25640527)

Plant Extracts results in decreased activity of protein:
- CYP2C19, CYP2C9, CYP2D6, CYP3A4 (PMID 16033948)
- Cyp11a1, Hsd3b1 (PMID 16254570)
- Cyp1a1, Cyp1a2 (PMID 15831081)
- Ache (PMID 19463889)
- Akr1a1 (PMID 31059744)
- Cat (PMID 30777931)
- Cyp11b1 (PMID 12766951)
- Mpo (PMID 15976189)

Plant Extracts results in increased activity of protein:
- Cat, G6pd, Gsr (PMID 16188247)
- ABCB1 (PMID 16033948)
- Ahr (PMID 18061397)
- Cyp2b1 (PMID 19103281)
- Cyp3a2 (PMID 31059744)
- Cyp3a23-3a1 (PMID 17045319)
- Mpo (PMID 20521779)
- Nqo1 (PMID 19650632)
- Oprk1 (PMID 9162281)
- Slc6a3 (PMID 23999947)

Plant Extracts affects the expression of mRNA:
- Col1a2, Postn, Runx2, Sparc (PMID 24098073)
- Agtr1a, Nppa, Nppb (PMID 17645561)
- Abcb1a, Cyp2d4 (PMID 30563925)
- Hsd17b3 (PMID 29777495)

Plant Extracts affects the expression of protein:
- Agt, Bax, Bcl2, Nppb, Tnf (PMID 18097624)
- Bglap, Il6 (PMID 24098073)
- Agtr1a (PMID 17645561)

Plant Extracts results in increased phosphorylation of protein:
- Bad, Bcl2, Bcl2l1 (PMID 29708300)

Plant Extracts results in increased secretion of protein:
- Adm (PMID 21808981)
- Fshb (PMID 31823260)

Plant Extracts results in decreased expression of:
- Bax, Tp53 (PMID 25616030)

Plant Extracts results in decreased cleavage of protein:
- Casp3, Casp9 (PMID 29708300)

Plant Extracts affects the activity of protein:
- Cyp2c11, Cyp2e1 (PMID 31059744)

Plant Extracts results in decreased phosphorylation of protein:
- Mapk1, Mapk3 (PMID 16254570)

Plant Extracts results in decreased glycation of protein:
- HBA1 (PMID 12236580)

Plant Extracts results in increased localization of protein:
- Nfe2l2 (PMID 20399244)

Interactions in context:
- Plant Extracts inhibits the reaction [Dietary Fats results in increased expression of ACACA mRNA] (PMID 30643537)
- Plant Extracts inhibits the reaction [Dietary Fats results in increased expression of ACACB mRNA] (PMID 23365609)
- Plant Extracts inhibits the reaction [Aluminum Chloride results in increased activity of ACHE protein] (PMID 28552514)
- Plant Extracts inhibits the reaction [Aluminum results in decreased activity of ACHE protein] (PMID 24486960)
- Plant Extracts inhibits the reaction [Smoke results in increased activity of ACHE protein] (PMID 24257033)
- [Plant Extracts results in increased abundance of Dronabinol] inhibits the reaction [Reserpine affects the activity of ACHE protein] (PMID 28212939)
- Plant Extracts inhibits the reaction [Dimethylnitrosamine results in increased expression of ACTA2 protein] (PMID 19589336, 23485615)
- Plant Extracts inhibits the reaction [Dietary Fats results in decreased expression of ADIPOQ protein] (PMID 23365609)
- Plant Extracts inhibits the reaction [[Diethylnitrosamine co-treated with Carbon Tetrachloride] results in increased expression of AFP protein] (PMID 29923357)
- Plant Extracts inhibits the reaction [[Diethylnitrosamine co-treated with Phenobarbital] results in increased expression of AFP protein] (PMID 28414157)
- Plant Extracts inhibits the reaction [Diethylnitrosamine results in increased expression of AFP protein] (PMID 19446540)
- Plant Extracts inhibits the reaction [Dietary Fats results in increased expression of AGPAT3 mRNA] (PMID 23365609)
- Plant Extracts affects the reaction [AGT protein results in increased expression of CYBA mRNA] (PMID 18047924)
- Plant Extracts affects the reaction [AGT protein results in increased expression of HMOX1 mRNA] (PMID 18047924)
- Plant Extracts affects the reaction [AGT protein results in increased expression of SOD1 mRNA] (PMID 18047924)
- Plant Extracts inhibits the reaction [AGT protein results in decreased expression of PLAU mRNA] (PMID 19706694)
- Plant Extracts inhibits the reaction [AGT protein results in increased expression of AGTR1A mRNA] (PMID 17645561, 19706694)
- Plant Extracts inhibits the reaction [AGT protein results in increased expression of AGTR1A protein] (PMID 17645561)
- Plant Extracts inhibits the reaction [AGT protein results in increased expression of COL1A1 mRNA] (PMID 19706694)
- Plant Extracts inhibits the reaction [AGT protein results in increased expression of COL4A1 mRNA] (PMID 19706694)
- Plant Extracts inhibits the reaction [AGT protein results in increased expression of FN1 mRNA] (PMID 19706694)
- Plant Extracts inhibits the reaction [AGT protein results in increased expression of FN1 protein] (PMID 19706694)
- Plant Extracts inhibits the reaction [AGT protein results in increased expression of SERPINE1 mRNA] (PMID 19706694)
- Plant Extracts inhibits the reaction [AGT protein results in increased expression of TGFB1 mRNA] (PMID 19706694)
- Plant Extracts inhibits the reaction [AGT protein results in increased expression of TGFB1 protein] (PMID 19706694)
- Plant Extracts inhibits the reaction [Tetrachlorodibenzodioxin results in increased activity of AHR protein] (PMID 22394227)
- [Plant Extracts co-treated with Azoxymethane] results in decreased expression of AKT1 mRNA (PMID 23996930)
- [Plant Extracts co-treated with Azoxymethane] results in decreased phosphorylation of AKT1 protein (PMID 23996930)
- [Plant Extracts co-treated with bisphenol A] results in decreased expression of AKT1 mRNA (PMID 29777495)
- [Plant Extracts co-treated with Diethylhexyl Phthalate] results in decreased expression of AKT1 mRNA (PMID 29777495)
- Plant Extracts inhibits the reaction [Cyclophosphamide results in decreased expression of AKT1 protein] (PMID 25446862)
- Plant Extracts inhibits the reaction [Lead results in increased phosphorylation of AKT1 protein] (PMID 22129743)
- Plant Extracts inhibits the reaction [[Streptozocin co-treated with Coconut Oil co-treated with Cholesterol] results in decreased phosphorylation of AKT1 protein] (PMID 31877369)
- Plant Extracts results in increased expression of and results in increased phosphorylation of AKT1 protein (PMID 29708300)
- Plant Extracts results in increased phosphorylation of and results in increased activity of AKT1 protein (PMID 20399244)
- Plant Extracts inhibits the reaction [Aluminum Chloride results in decreased expression of ALB protein] (PMID 28552514)
- Plant Extracts inhibits the reaction [barium chloride results in increased secretion of ALB protein] (PMID 26732703)
- Plant Extracts inhibits the reaction [Cadmium Chloride results in decreased expression of ALB protein] (PMID 25022247)
- Plant Extracts inhibits the reaction [Carbofuran results in increased secretion of ALB protein] (PMID 34264070)
- Plant Extracts inhibits the reaction [Diethylnitrosamine results in increased expression of ALB protein] (PMID 28804948)
- Plant Extracts inhibits the reaction [fipronil results in decreased expression of ALB protein] (PMID 32651782)
- Plant Extracts inhibits the reaction [[Streptozocin co-treated with Dietary Fats] results in increased expression of ALB protein] (PMID 34922902)
- [Sodium Selenite co-treated with Plant Extracts] inhibits the reaction [sodium arsenite results in decreased expression of ALB protein] (PMID 26085057)
- Plant Extracts inhibits the reaction [6-hydroxy-5-((p- sulfophenyl)azo)-2-naphthalenesulfonic acid disodium salt results in increased activity of ALPL protein] (PMID 25183945)
- Plant Extracts inhibits the reaction [Sodium Nitrite results in increased activity of ALPL protein] (PMID 25183945)
- Plant Extracts inhibits the reaction [Diethylnitrosamine results in increased activity of ALPP protein] (PMID 15563447)
- Plant Extracts inhibits the reaction [Diethylnitrosamine results in increased expression of ANGPT1 mRNA] (PMID 17034775)
- Plant Extracts inhibits the reaction [Diethylnitrosamine results in increased expression of ANGPT2 mRNA] (PMID 17034775)
- Plant Extracts inhibits the reaction [Acrylonitrile results in increased expression of APEX2 mRNA] (PMID 26332274)
- Plant Extracts inhibits the reaction [Isoproterenol results in decreased expression of APLN mRNA] (PMID 19960946)
- Plant Extracts inhibits the reaction [Isoproterenol results in decreased expression of APLN protein] (PMID 19960946)
- Plant Extracts inhibits the reaction [APP protein alternative form results in increased activity of CASP2 protein] (PMID 16406021)
- Plant Extracts inhibits the reaction [APP protein alternative form results in increased activity of CASP3 protein] (PMID 16406021)
- Plant Extracts inhibits the reaction [APP protein alternative form results in increased phosphorylation of EIF2AK2 protein] (PMID 16406021)
- Plant Extracts inhibits the reaction [APP protein alternative form results in increased phosphorylation of MAPK8 protein] (PMID 16406021)
- Plant Extracts inhibits the reaction [Testosterone results in increased activity of AR protein] (PMID 22101440)
- Plant Extracts inhibits the reaction [Aluminum Chloride results in increased expression of BACE1 protein] (PMID 28552514)
- Plant Extracts inhibits the reaction [Cadmium Chloride results in increased expression of BAD protein] (PMID 23717155)
- Plant Extracts inhibits the reaction [Fructose results in increased expression of BAK1 protein] (PMID 33475235)
- Plant Extracts inhibits the reaction [Acetic Acid results in increased expression of BAX mRNA] (PMID 29518435)
- Plant Extracts inhibits the reaction [Acetic Acid results in increased expression of BAX protein] (PMID 29518435)
- Plant Extracts inhibits the reaction [Acrolein promotes the reaction [Isoproterenol results in increased expression of BAX mRNA]] (PMID 29414845)
- Plant Extracts inhibits the reaction [Acrolein promotes the reaction [Isoproterenol results in increased expression of BAX protein]] (PMID 29414845)
- Plant Extracts inhibits the reaction [[Acrolein results in increased susceptibility to Isoproterenol] which results in increased expression of BAX protein] (PMID 29414845)
- Plant Extracts inhibits the reaction [Chlorpyrifos results in increased expression of BAX mRNA] (PMID 31823260)
- Plant Extracts inhibits the reaction [Chlorpyrifos results in increased expression of BAX protein] (PMID 31823260)
- Plant Extracts inhibits the reaction [Cyclophosphamide results in increased expression of BAX mRNA] (PMID 25446862)
- Plant Extracts inhibits the reaction [fipronil results in increased expression of BAX mRNA] (PMID 30777931)
- Plant Extracts inhibits the reaction [Fructose results in increased expression of BAX protein] (PMID 33475235)
- Plant Extracts inhibits the reaction [Lead results in increased expression of BAX protein] (PMID 22129743)
- Plant Extracts inhibits the reaction [Acetic Acid results in decreased expression of BCL2 mRNA] (PMID 29518435)
- Plant Extracts inhibits the reaction [Acetic Acid results in decreased expression of BCL2 protein] (PMID 29518435)
- Plant Extracts inhibits the reaction [Acrolein promotes the reaction [Isoproterenol results in decreased expression of BCL2 mRNA]] (PMID 29414845)
- Plant Extracts inhibits the reaction [[Acrolein results in increased susceptibility to Isoproterenol] which results in decreased expression of BCL2 protein] (PMID 29414845)
- Plant Extracts inhibits the reaction [Chlorpyrifos results in decreased expression of BCL2 mRNA] (PMID 31823260)
- Plant Extracts inhibits the reaction [Chlorpyrifos results in decreased expression of BCL2 protein] (PMID 31823260)
- Plant Extracts inhibits the reaction [cobaltous chloride results in decreased expression of BCL2 protein] (PMID 30551423)
- Plant Extracts inhibits the reaction [Cyclophosphamide results in decreased expression of BCL2 mRNA] (PMID 25446862)
- Plant Extracts inhibits the reaction [decamethrin results in decreased expression of BCL2 protein] (PMID 28595958)
- Plant Extracts inhibits the reaction [[Diethylnitrosamine co-treated with Carbon Tetrachloride] results in increased expression of BCL2 mRNA] (PMID 29923357)
- Plant Extracts inhibits the reaction [Lead results in decreased expression of BCL2 protein] (PMID 22129743)
- Plant Extracts inhibits the reaction [tert-Butylhydroperoxide affects the localization of BCL2 protein] (PMID 19772912)
- Plant Extracts inhibits the reaction [tert-Butylhydroperoxide results in decreased expression of BCL2 protein] (PMID 19772912)
- Plant Extracts inhibits the reaction [Fructose results in decreased expression of BCL2L1 protein] (PMID 33475235)
- [Cadmium Chloride co-treated with Plant Extracts] results in increased expression of BGLAP protein (PMID 25656917)
- Plant Extracts inhibits the reaction [Capsaicin results in decreased expression of CALCA protein] (PMID 17997062)
- Plant Extracts inhibits the reaction [Capsaicin results in increased secretion of CALCA protein] (PMID 17997062)
- Plant Extracts inhibits the reaction [Potassium Chloride results in increased secretion of CALCA protein] (PMID 17997062)
- Plant Extracts inhibits the reaction [Acetic Acid results in increased cleavage of CASP1 protein] (PMID 35595039)
- Plant Extracts inhibits the reaction [Acetic Acid results in increased expression of CASP3 mRNA] (PMID 29518435)
- Plant Extracts inhibits the reaction [Acetic Acid results in increased expression of CASP3 protein] (PMID 29518435)
- Plant Extracts inhibits the reaction [Chlorpyrifos results in increased activity of CASP3 protein] (PMID 31823260)
- Plant Extracts inhibits the reaction [Chlorpyrifos results in increased expression of CASP3 mRNA] (PMID 31823260)
- Plant Extracts inhibits the reaction [cobaltous chloride results in increased expression of CASP3 protein] (PMID 30551423)
- Plant Extracts inhibits the reaction [fipronil results in increased expression of CASP3 mRNA] (PMID 30777931, 32651782)
- Plant Extracts inhibits the reaction [Fructose results in decreased cleavage of CASP3 protein] (PMID 33475235)
- Plant Extracts inhibits the reaction [Lead results in increased cleavage of and results in increased activity of CASP3 protein] (PMID 22129743)
- Plant Extracts inhibits the reaction [tert-Butylhydroperoxide results in increased activity of CASP3 protein] (PMID 19772912)
- Plant Extracts results in decreased expression of and results in decreased activity of CASP3 protein (PMID 16041641)
- Plant Extracts inhibits the reaction [Fructose results in decreased cleavage of CASP8 protein] (PMID 33475235)
- Plant Extracts inhibits the reaction [Fructose results in decreased cleavage of CASP9 protein] (PMID 33475235)
- Plant Extracts inhibits the reaction [tert-Butylhydroperoxide results in increased activity of CASP9 protein] (PMID 19772912)
- [Hexachlorocyclohexane co-treated with Dichlorvos co-treated with Plant Extracts] results in decreased activity of CAT protein (PMID 22224058)
- Plant Extracts inhibits the reaction [Acetic Acid results in decreased activity of CAT protein] (PMID 29518435)
- Plant Extracts inhibits the reaction [Acetic Acid results in decreased expression of CAT mRNA] (PMID 29518435)
- Plant Extracts inhibits the reaction [Alloxan results in decreased expression of CAT protein] (PMID 19393637)
- Plant Extracts inhibits the reaction [Aluminum results in decreased activity of CAT protein] (PMID 24486960)
- Plant Extracts inhibits the reaction [aroclor 1260 results in decreased activity of CAT protein] (PMID 27581792)
- Plant Extracts inhibits the reaction [Arsenic results in decreased activity of CAT protein] (PMID 30324125)
- Plant Extracts inhibits the reaction [barium chloride results in decreased activity of CAT protein] (PMID 26732703)
- Plant Extracts inhibits the reaction [Cadmium Chloride results in decreased activity of CAT protein] (PMID 23961183, 25022247, 25265456)
- Plant Extracts inhibits the reaction [Cadmium results in decreased activity of CAT protein] (PMID 22008531)
- Plant Extracts inhibits the reaction [Carbofuran results in decreased activity of CAT protein] (PMID 31334637, 31696704, 34264070)
- Plant Extracts inhibits the reaction [Carbon Tetrachloride results in decreased activity of CAT protein] (PMID 29129047)
- Plant Extracts inhibits the reaction [Chlorpyrifos results in decreased expression of CAT mRNA] (PMID 31823260)
- Plant Extracts inhibits the reaction [Chlorpyrifos results in decreased expression of CAT protein] (PMID 31823260)
- Plant Extracts inhibits the reaction [chromium hexavalent ion results in decreased activity of CAT protein] (PMID 22344852, 22972417)
- Plant Extracts inhibits the reaction [Cisplatin results in decreased expression of CAT protein] (PMID 25640527)
- Plant Extracts inhibits the reaction [cobaltous chloride results in decreased expression of CAT protein] (PMID 30551423)
- Plant Extracts inhibits the reaction [Creosote results in decreased activity of CAT protein] (PMID 25044495)
- Plant Extracts inhibits the reaction [decamethrin results in decreased activity of CAT protein] (PMID 28595958)
- Plant Extracts inhibits the reaction [Dietary Fats results in decreased activity of CAT protein] (PMID 30372826)
- Plant Extracts inhibits the reaction [[Diethylnitrosamine co-treated with Carbon Tetrachloride] results in decreased activity of CAT protein] (PMID 29923357)
- Plant Extracts inhibits the reaction [[Diethylnitrosamine co-treated with Phenobarbital] results in decreased activity of CAT protein] (PMID 16188247)
- Plant Extracts inhibits the reaction [Diethylnitrosamine results in decreased activity of CAT protein] (PMID 28804948)
- Plant Extracts inhibits the reaction [Doxorubicin results in decreased activity of CAT protein] (PMID 18807757, 20146931)
- Plant Extracts inhibits the reaction [Ethanol results in decreased expression of CAT protein] (PMID 24296114)
- Plant Extracts inhibits the reaction [Fenitrothion promotes the reaction [Potassium Dichromate results in decreased expression of CAT protein]] (PMID 30578656)
- Plant Extracts inhibits the reaction [Fenitrothion results in decreased expression of CAT protein] (PMID 30578656)
- Plant Extracts inhibits the reaction [fipronil results in decreased activity of CAT protein] (PMID 30777931, 32651782)
- Plant Extracts inhibits the reaction [imidacloprid results in decreased expression of CAT protein] (PMID 35398170)
- Plant Extracts inhibits the reaction [Mercuric Chloride results in decreased activity of CAT protein] (PMID 26215012)
- Plant Extracts inhibits the reaction [Paraquat results in increased activity of CAT protein] (PMID 19486935)
- Plant Extracts inhibits the reaction [Potassium Dichromate promotes the reaction [Fenitrothion results in decreased expression of CAT protein]] (PMID 30578656)
- Plant Extracts inhibits the reaction [Potassium Dichromate results in decreased activity of CAT protein] (PMID 18548744, 22972417)
- Plant Extracts inhibits the reaction [Potassium Dichromate results in decreased expression of CAT protein] (PMID 30578656)
- Plant Extracts inhibits the reaction [Reserpine results in decreased expression of CAT protein] (PMID 16444668, 19761039, 20628966)
- Plant Extracts inhibits the reaction [Rotenone results in increased expression of CAT mRNA] (PMID 17070561, 17079513)
- Plant Extracts inhibits the reaction [Smoke results in decreased activity of CAT protein] (PMID 24257033)
- Plant Extracts inhibits the reaction [sodium arsenite results in decreased activity of CAT protein] (PMID 29736388)
- Plant Extracts inhibits the reaction [sodium arsenite results in increased activity of CAT protein] (PMID 20876158)
- Plant Extracts inhibits the reaction [Sodium Fluoride results in decreased activity of CAT protein] (PMID 34089294)
- Plant Extracts inhibits the reaction [[Streptozocin co-treated with Dietary Fats] results in decreased expression of CAT protein] (PMID 34922902)
- Plant Extracts inhibits the reaction [Thiamethoxam results in decreased activity of CAT protein] (PMID 34181816)
- Plant Extracts inhibits the reaction [Thioacetamide results in decreased activity of CAT protein] (PMID 34436826)
- Plant Extracts inhibits the reaction [8-sulfocholecystokinin octapeptide results in increased activity of CCKAR protein] (PMID 24630973)
- Plant Extracts inhibits the reaction [Acrylonitrile results in increased expression of CCL2 mRNA] (PMID 26332274)
- Plant Extracts inhibits the reaction [Acrylonitrile results in increased expression of CCND1 mRNA] (PMID 26332274)
- Plant Extracts inhibits the reaction [[Dietary Fats co-treated with Diethylnitrosamine] results in increased expression of CCND1 protein] (PMID 19551842)
- Plant Extracts inhibits the reaction [Acrylonitrile results in increased expression of CCND2 mRNA] (PMID 26332274)
- Plant Extracts inhibits the reaction [cobaltous chloride results in increased expression of CD68 protein] (PMID 30551423)
- Plant Extracts inhibits the reaction [[Fenitrothion co-treated with Potassium Dichromate] results in increased expression of CD68 protein] (PMID 30578656)
- Plant Extracts inhibits the reaction [Fenitrothion results in increased expression of CD68 protein] (PMID 30578656)
- Plant Extracts inhibits the reaction [Potassium Dichromate results in increased expression of CD68 protein] (PMID 30578656)
- Plant Extracts inhibits the reaction [Acrylonitrile results in increased expression of CDKN1A mRNA] (PMID 26332274)
- Plant Extracts inhibits the reaction [Ethanol results in increased secretion of CKM protein] (PMID 24296114)
- Plant Extracts inhibits the reaction [Cyclophosphamide results in decreased expression of CLDN4 protein] (PMID 25451569)
- Plant Extracts inhibits the reaction [Carbon Tetrachloride results in increased expression of COL1A1 mRNA] (PMID 17157831)
- Plant Extracts inhibits the reaction [Carbon Tetrachloride results in increased expression of COL3A1 mRNA] (PMID 17157831)
- Plant Extracts inhibits the reaction [Carbon Tetrachloride results in increased expression of COL3A1 protein] (PMID 17157831)
- Plant Extracts inhibits the reaction [cobaltous chloride results in increased expression of COX3 mRNA] (PMID 30551423)
- Plant Extracts inhibits the reaction [Freund's Adjuvant results in increased expression of CP protein] (PMID 19330884)
- Plant Extracts inhibits the reaction [Dietary Fats results in decreased expression of CPT1A mRNA] (PMID 30372826)
- Plant Extracts inhibits the reaction [Dietary Fats results in decreased expression of CPT1A protein] (PMID 23026700)
- Plant Extracts inhibits the reaction [Ethanol results in decreased expression of CPT1A mRNA] (PMID 27795452)
- Plant Extracts inhibits the reaction [Freund's Adjuvant results in increased expression of CRP protein] (PMID 19330884)
- Plant Extracts inhibits the reaction [Cyclophosphamide results in increased activity of CTSD protein] (PMID 25451569)
- Plant Extracts inhibits the reaction [Isoproterenol results in increased activity of CTSD protein] (PMID 19641666)
- Plant Extracts inhibits the reaction [Fructose results in increased expression of CYCS protein] (PMID 33475235)
- Plant Extracts inhibits the reaction [Thiamethoxam results in decreased expression of CYP11A1 mRNA] (PMID 34181816)
- Plant Extracts inhibits the reaction [Desoxycorticosterone binds to CYP11B1 protein] (PMID 15666820)
- [Plant Extracts co-treated with bisphenol A] results in increased expression of CYP17A1 mRNA (PMID 29777495)
- [Plant Extracts co-treated with Diethylhexyl Phthalate] affects the expression of CYP17A1 mRNA (PMID 29777495)
- Plant Extracts inhibits the reaction [Pregnenolone binds to CYP17A1 protein] (PMID 15666820)
- Plant Extracts inhibits the reaction [Thiamethoxam results in decreased expression of CYP17A1 mRNA] (PMID 34181816)
- Plant Extracts inhibits the reaction [Thiamethoxam results in increased expression of CYP19A1 mRNA] (PMID 34181816)
- Plant Extracts inhibits the reaction [Tetrachlorodibenzodioxin results in increased activity of CYP1A1 protein] (PMID 15713544)
- Plant Extracts inhibits the reaction [Tetrachlorodibenzodioxin results in increased expression of CYP1A1 mRNA] (PMID 15713544)
- Selenium promotes the reaction [Plant Extracts results in increased activity of CYP1A1 protein] (PMID 19650632)
- Plant Extracts affects the reaction [CYP1A2 protein results in increased metabolism of Theophylline] (PMID 20096675)
- Plant Extracts results in increased expression of and results in increased activity of CYP1A2 protein (PMID 15598702)
- Plant Extracts inhibits the reaction [Carbon Tetrachloride results in increased expression of CYP2E1 mRNA] (PMID 21224420, 29129047)
- Plant Extracts inhibits the reaction [Carbon Tetrachloride results in increased expression of CYP2E1 protein] (PMID 21224420)
- Plant Extracts inhibits the reaction [[Dietary Fats co-treated with Diethylnitrosamine] results in increased expression of CYP2E1 protein] (PMID 19551842)
